Compound: Diphenhydramine hydrochloride
KEGG compound C07784

Properties
- Formula: C17H21NO. HCl
- Exact mass: 291.139
- Mol weight: 291.8157

Classification
- Animal drugs in Japan > 95  Agents for external use > 953  Analgesics, anti-itchings, astringents and antiinflammatory agents > 9532  Anti-histaminic and preparations
- Animal drugs in Japan > 95  Agents for external use > 954  Anti-dermoinfectives > 9549  Other anti-dermoinfectives
- Animal drugs in Japan > 96  Agents affecting metabolism > 968  Antiallergic agents (including nonspecific antigen preparations) > 9681  Diphenhydramine, derivatives and preparations

Comment
- Same as: D00669

Cross-references
- CAS: 147-24-0
- PubChem: 9986
